Resveratrol
Macaca mulatta, Comparative Toxicogenomics Database, MeSH D000077185

Resveratrol results in decreased expression of mRNA:
- GRIN2B, KCNB1, SPTBN1 (PMID 27070252)

Resveratrol results in decreased expression of protein:
- FOXO3, SIRT2 (PMID 27070252)

Resveratrol results in increased expression of protein:
- BCL2 (PMID 27070252)

Resveratrol results in increased activity of protein:
- CASP3 (PMID 24319332)

Resveratrol affects the expression of mRNA:
- CHRNA5 (PMID 27070252)

Interactions in context:
- Resveratrol inhibits the reaction [[Dietary Fats co-treated with Dietary Sucrose] results in decreased expression of ACSL4 mRNA] (PMID 27070252)
- Resveratrol inhibits the reaction [[Dietary Fats co-treated with Dietary Sucrose] results in decreased expression of ALDH2 protein] (PMID 27070252)
- Resveratrol inhibits the reaction [[Dietary Fats co-treated with Dietary Sucrose] results in decreased expression of BBOX1 mRNA] (PMID 27070252)
- Resveratrol promotes the reaction [[Dietary Fats co-treated with Dietary Sucrose] results in decreased expression of CASP3 protein modified form] (PMID 27070252)
- Resveratrol inhibits the reaction [[Dietary Fats co-treated with Dietary Sucrose] results in decreased expression of COMMD10 mRNA] (PMID 27070252)
- Resveratrol promotes the reaction [[Dietary Fats co-treated with Dietary Sucrose] results in increased expression of COMMD3 mRNA] (PMID 27070252)
- Resveratrol inhibits the reaction [[Dietary Fats co-treated with Dietary Sucrose] results in increased expression of CST3 mRNA] (PMID 27070252)
- Resveratrol inhibits the reaction [[Dietary Fats co-treated with Glucose] results in decreased expression of FOXO1 mRNA] (PMID 23884882)
- Resveratrol inhibits the reaction [[Dietary Fats co-treated with Glucose] results in decreased expression of FOXO1 protein] (PMID 23884882)
- Resveratrol inhibits the reaction [[Dietary Fats co-treated with Dietary Sucrose] results in decreased expression of HIF1A mRNA] (PMID 27070252)
- Resveratrol inhibits the reaction [[Dietary Fats co-treated with Dietary Sucrose] results in increased expression of IL18 mRNA] (PMID 27070252)
- Resveratrol inhibits the reaction [[Dietary Fats co-treated with Dietary Sucrose] results in increased expression of KCNK12 mRNA] (PMID 27070252)
- Resveratrol inhibits the reaction [[Dietary Fats co-treated with Dietary Sucrose] results in increased expression of KCNS1 mRNA] (PMID 27070252)
- Resveratrol inhibits the reaction [[Dietary Fats co-treated with Dietary Sucrose] results in increased expression of MT1H mRNA] (PMID 27070252)
- Resveratrol inhibits the reaction [[Dietary Fats co-treated with Dietary Sucrose] results in decreased expression of NFE2L2 mRNA] (PMID 27070252)
- Resveratrol inhibits the reaction [[Dietary Fats co-treated with Dietary Sucrose] results in increased expression of NFKBIA mRNA] (PMID 27070252)
- Resveratrol inhibits the reaction [[Dietary Fats co-treated with Glucose] results in decreased expression of NKX2-2 mRNA] (PMID 23884882)
- Resveratrol inhibits the reaction [[Dietary Fats co-treated with Glucose] results in decreased expression of NKX2-2 protein] (PMID 23884882)
- Resveratrol inhibits the reaction [[Dietary Fats co-treated with Glucose] results in decreased expression of NKX6-1 mRNA] (PMID 23884882)
- Resveratrol inhibits the reaction [[Dietary Fats co-treated with Glucose] results in decreased expression of NKX6-1 protein] (PMID 23884882)
- Resveratrol inhibits the reaction [[Dietary Fats co-treated with Dietary Sucrose] results in increased expression of NOS3 protein] (PMID 27070252)
- Resveratrol promotes the reaction [NOS3 protein binds to NOS3 protein] (PMID 27070252)
- Resveratrol inhibits the reaction [[Dietary Fats co-treated with Dietary Sucrose] results in decreased expression of PDGFRA mRNA] (PMID 27070252)
- Resveratrol inhibits the reaction [[cobaltous chloride results in decreased abundance of Oxygen] which results in increased expression of SIRT1 protein] (PMID 24319332)
- Resveratrol promotes the reaction [[Dietary Fats co-treated with Dietary Sucrose] results in decreased expression of TNFRSF25 mRNA] (PMID 27070252)
- Resveratrol inhibits the reaction [[cobaltous chloride results in decreased abundance of Oxygen] which results in increased secretion of VEGFA protein] (PMID 24319332)

Effects on cell and tissue processes:
- Resveratrol affects activation of cysteine-type endopeptidase activity, in Choroid, Endothelial Cells, Cell Line (PMID 24319332)
- Resveratrol results in decreased alpha-tubulin acetylation, in Neocortex (PMID 27070252)
- Resveratrol affects positive regulation of cell death, in Choroid, Endothelial Cells, Cell Line (PMID 24319332)
- Resveratrol inhibits the reaction [cobaltous chloride deficiency affects positive regulation of cell population proliferation], in Choroid, Endothelial Cells, Cell Line (PMID 24319332)
- Resveratrol inhibits the reaction [Oxygen deficiency affects positive regulation of cell population proliferation], in Choroid, Endothelial Cells, Cell Line (PMID 24319332)
- Resveratrol affects positive regulation of stress-activated protein kinase signaling cascade, in Choroid, Endothelial Cells, Cell Line (PMID 24319332)
- Resveratrol inhibits the reaction [[Dietary Fats co-treated with Dietary Sucrose] results in decreased positive regulation of vasculogenesis], in Neocortex (PMID 27070252)
